Organism: Homo sapiens
Category: Metabolite Pathway / Drug Action

Description:
Hydrochlorothiazide is an oral diuretic drug that acts in the kidney, specifically in the distal convoluted tubule of the nephron. It is used to treat conditions such as hypertension, heart failure, severe resistant edema, nephrogenic diabetes insipidus, and to prevent kidney stone formation in idiopathic hypercalciuria. In the distal convoluted tubule (DCT), the regulation of ions such as sodium, potassium, calcium, chloride, and magnesium occurs. In epithelial cells of the DCT, the basolateral membrane consists of the Na+/K+ ATPase, which pumps Na+ into the interstitium-blood area and K+ into the epithelial cell; the Na+/Ca2+ exchanger, which pumps Na+ into the cell and Ca2+ into the interstitium-blood; and the chloride transporter which transports chloride into the interstitium-blood. The apical membrane contains a calcium channel that transports calcium from the lumen into the epithelial cell, a potassium channel that transports K+ out of the epithelial cell, and a Na+/Cl- cotransporter which transports Na+ and Cl- into the epithelial cell. Hydrochlorothiazide targets this Na+/Cl- cotransporter. Hydrochlorothiazide is transported from the blood into the epithelial cells via organic anion transporter-1, then is transported into the urine through the multidrug-resistant associated protein-4. In the lumen in has access to the Na+/Cl- transporter and inhibits it preventing Na+ reabsorption. The inhibition of Na+ reabsorption results in a low cytosolic concentration of Na+ and increases the solute concentration of the lumen. This decreases the lumen-epithelial cell concentration gradient and as a result, less water would be reabsorbed from the urine. This effect is valued in conditions such as hypertension because it allows more water to be excreted in the urine rather than be absorbed in the blood which increases blood volume. Side effects such as hypokalemic metabolic alkalosis, impaired glucose tolerance, hypernatremia, weakness and fatigue, hyperlipidemia, impaired uric acid metabolism, gout, allergic reactions, and impotence can occur from taking hydrochlorothiazide. This drug is administered as an oral tablet or capsule.

Proteins:
Aquaporin-2 (AQP2, P41181); Transient receptor potential cation channel subfamily V member 5 (TRPV5, Q9NQA5); Multidrug resistance-associated protein 4 (ABCC4, O15439); ATP-binding cassette sub-family C member 8 (ABCC8, Q09428); ATP-sensitive inward rectifier potassium channel 8 (KCNJ8, Q15842); ATP-sensitive inward rectifier potassium channel 11 (KCNJ11, Q14654); ATP-binding cassette sub-family C member 9 (ABCC9, O60706); Sodium/calcium exchanger 3 (SLC8A3, P57103); Chloride channel protein ClC-Ka (CLCNKA, P51800); Sodium/potassium-transporting ATPase subunit alpha-1 (ATP1A1, P05023); Sodium/potassium-transporting ATPase subunit alpha-2 (ATP1A2, P50993); Sodium/potassium-transporting ATPase subunit alpha-3 (ATP1A3, P13637); Sodium/potassium-transporting ATPase subunit alpha-4 (ATP1A4, Q13733); Sodium/potassium-transporting ATPase subunit beta-1 (ATP1B1, P05026); Sodium/potassium-transporting ATPase subunit beta-2 (ATP1B2, P14415); Sodium/potassium-transporting ATPase subunit beta-3 (ATP1B3, P54709); Sodium/potassium-transporting ATPase subunit gamma (FXYD2, P54710); Solute carrier family 22 member 6 (SLC22A6, Q4U2R8); ATPase, (Na+)/K+ transporting, beta 4 polypeptide; Transporter

Genes in the diagram:
SLC12A3

Compounds and other labels in the diagram:
Calcium; Chloride ion; Hydrochlorothiazide; Potassium; Sodium; Water

References:
PMID 20528637, PMID 9048343, PMID 15509592, PMID 16120822, PMID 18768590, PMID 10945469, PMID 11549322, PMID 18300232, PMID 9661885, PMID 12105214, PMID 21671119

Pathway: Hydrochlorothiazide Diuretic Action Pathway (SMP0122688)